A lipid-related gene of Macaca mulatta (LIPID MAPS Proteome Database).

KEGG pathways: Galactose metabolism; Glycosaminoglycan biosynthesis - keratan sulfate; Glycosphingolipid biosynthesis - lacto and neolacto series; Glycosphingolipid biosynthesis, neolacto-series, LacCer => nLc4Cer; Metabolic pathways; N-Glycan biosynthesis; Other types of O-glycan biosynthesis
GO function: beta-N-acetylglucosaminylglycopeptide beta-1,4-galactosyltransferase activity (IEA); lactose synthase activity (IEA); manganese ion binding (IEA); N-acetyllactosamine synthase activity (IEA)
GO process: acute inflammatory response (IEA); angiogenesis involved in wound healing (IEA); binding of sperm to zona pellucida (IEA); branching morphogenesis of an epithelial tube (IEA); cell adhesion (IEA); development of secondary sexual characteristics (IEA); epithelial cell development (IEA); extracellular matrix organization (IEA); galactose metabolic process (IEA); lactose biosynthetic process (IEA); leukocyte migration (IEA); mammary gland development (IEA); negative regulation of cell proliferation (IEA); penetration of zona pellucida (IEA); positive regulation of apoptotic process involved in mammary gland involution (IEA); positive regulation of epithelial cell proliferation involved in wound healing (IEA); protein N-linked glycosylation (IEA); regulation of acrosome reaction (IEA); regulation of cellular component movement (IEA)
GO component: basolateral plasma membrane (IEA); brush border membrane (IEA); desmosome (IEA); external side of plasma membrane (IEA); extracellular space (IEA); extracellular vesicular exosome (IEA); glycocalyx (IEA); Golgi trans cisterna (IEA)
Domains: Beta-1,4-galactosyltransferase; Galactosyltransferase, C-terminal; Galactosyltransferase, N-terminal; Nucleotide-diphospho-sugar transferases

Together, these records describe B4GALT1, UDP-Gal:betaGlcNAc beta 1,4- galactosyltransferase, polypeptide 1 (Macaca mulatta).